Curated lipid reactions of one Mycobacterium tuberculosis H37Rv enzyme (SwissLipids):

- NAD+ + cholesterol => NADH + cholest-5-en-3-one + H+ [RHEA:35460]
- cholest-5-en-3-one => cholest-4-en-3-one [RHEA:32188]
- NAD+ + pregnenolone => H+ + NADH + pregn-5-ene-3,20-dione [RHEA:43925]
- pregn-5-ene-3,20-dione => progesterone [RHEA:43929]
- 3beta-hydroxyandrost-5-en-17-one + NAD+ => NADH + androst-5-ene-3,17-dione + H+ [RHEA:43933]
- androst-5-ene-3,17-dione => androstenedione [RHEA:43937]

This is Rv1106c (3 beta-hydroxysteroid dehydrogenase/Delta 5-->4-isomerase, P9WQP7), Mycobacterium tuberculosis H37Rv.